BRCA1: innate immunity interactions
Curated in InnateDB. Organism: Homo sapiens.

BRCA1 interacts with ATM (phosphorylation reaction). in-gel kinase assay, PMID 10608806
BRCA1 interacts with E2F1 (physical association; BRCA1 dna). chromatin immunoprecipitation assays, epithelial cell, breast adenocarcinoma cell line, PMID 16357170
BRCA1 interacts with HSPD1 (physical association). pull down, epithelial cell, embryonic kidney cell line, PMID 21988832; affinity chromatography technology, PMID 21988832
BRCA1 interacts with IFNA1 (physical association; IFNA1 dna). chromatin immunoprecipitation assays, epithelial cell, breast carcinoma cell, PMID 17374731
BRCA1 interacts with IFNB1 (physical association; IFNB1 dna). chromatin immunoprecipitation assays, epithelial cell, breast carcinoma cell, PMID 17374731
BRCA1 interacts with RBBP7 (physical association). affinity chromatography technology, PMID 11394910; pull down, PMID 11746496
BRCA1 interacts with RPL31 (physical association). pull down, PMID 11746496
BRCA1 interacts with STAT1 (physical association). chromatin immunoprecipitation assays, epithelial cell, breast carcinoma cell, PMID 17374731
BRCA1 physically interacts with XIAP (physical interaction). coimmunoprecipitation, ovary cancer cell line, PMID 16322207; gst pull down, kidney cell line, PMID 16322207; pull down, PMID 16322207
Complex of 3 interactors (physical association; BRCA1 dna). chromatin immunoprecipitation assays, epithelial cell, breast adenocarcinoma cell line, PMID 16357170
Complex of 5 interactors (physical association). anti tag coimmunoprecipitation, embryonic kidney cell line, PMID 14636569
Complex of 5 interactors (physical association). enzymatic study, PMID 14636569
Complex of 7 interactors (physical association). anti tag coimmunoprecipitation, embryonic kidney cell line, PMID 14636569
E2F4 interacts with BRCA1 (transcriptional regulation; BRCA1 dna). chromatin immunoprecipitation assays, epithelial cell, breast adenocarcinoma cell line, PMID 16357170
EGR1 interacts with BRCA1 (physical association; BRCA1 dna). chromatin immunoprecipitation array, monocyte, peripheral blood, PMID 19374776
EP300 interacts with BRCA1 (physical association; BRCA1 dna). chromatin immunoprecipitation assays, T cell, T-lymphocyte cell line, PMID 15286281
LYL1 interacts with BRCA1 (physical association; BRCA1 dna). chromatin immunoprecipitation assay, lymphocyte, chronic myeloid leukemia cell line, PMID 18160048
STAT2 interacts with BRCA1 (physical association). chromatin immunoprecipitation assays, epithelial cell, breast carcinoma cell, PMID 17374731